Caption: Gilvocarcin biosynthesis. The pathway leading to the different gilvocarcins is depicted in black, while a shunt pathway branch is shown in blue.
Paper: Delineation of gilvocarcin, jadomycin, and landomycin pathways through combinatorial biosynthetic enzymology. Madan K Kharel, et al. Curr Opin Chem Biol. ;16(0):10.1016/j.cbpa.2012.03.007. PMC3820281, F6
Pathway figure: Gilvocarcin biosynthesis
